7-cyano-7-deazaguanine biosynthesis in Methanothermobacter thermautotrophicus (strain ATCC 29096 / DSM 1053 / JCM 10044 / NBRC 100330 / Delta H) (Methanobacterium thermoautotrophicum)

Class: Purine metabolism

Member: 7-cyano-7-deazaguanine synthase, gene queC (MTH_1108), UniProt O27180, EC 6.3.4.20
  7-carboxy-7-carbaguanine + NH4(+) + 2 ATP => 7-cyano-7-carbaguanine + 2 AMP + 2 diphosphate + 2 H(+) [RHEA:27982]
  7-carboxy-7-carbaguanine + ATP + H(+) => 7-carboxyadenylyl-7-carbaguanine + diphosphate [RHEA:85175]
  7-carboxyadenylyl-7-carbaguanine + NH4(+) => 7-amido-7-carbaguanine + AMP + 2 H(+) [RHEA:85179]
  7-amido-7-carbaguanine + ATP => 7-iminomethyladenylyl-7-carbaguanine + diphosphate [RHEA:85183]
  7-iminomethyladenylyl-7-carbaguanine => 7-cyano-7-carbaguanine + AMP + H(+) [RHEA:85187]
  Cofactors: Zn(2+)
  Function: Catalyzes the ATP-dependent conversion of 7-carboxy-7-deazaguanine (CDG) to 7-cyano-7-deazaguanine (preQ(0)).
  Evidence for the pathway: by sequence model
Member: Putative 6-carboxy-5,6,7,8-tetrahydropterin synthase, gene queD (MTH_1228), UniProt O27296, EC 4.1.2.50
  7,8-dihydroneopterin 3'-triphosphate + H2O => 6-carboxy-5,6,7,8-tetrahydropterin + triphosphate + acetaldehyde + 2 H(+) [RHEA:27966]
  Cofactors: Zn(2+)
  Function: Catalyzes the conversion of 7,8-dihydroneopterin triphosphate (H2NTP) to 6-carboxy-5,6,7,8-tetrahydropterin (CPH4) and acetaldehyde. This reaction is the second step in the biosynthesis of 7-cyano-7-deazaguanine (preQ(0)), an intermediate in the biosynthesis of the 7-deazapurine nucleoside queuosine.
  Evidence for the pathway: by similarity
Member: 7-carboxy-7-deazaguanine synthase, gene queE (MTH_1227), UniProt O27295, EC 4.3.99.3
  6-carboxy-5,6,7,8-tetrahydropterin + H(+) = 7-carboxy-7-carbaguanine + NH4(+) [RHEA:27974]
  Cofactors: [4Fe-4S] cluster, S-adenosyl-L-methionine, Mg(2+)
  Evidence for the pathway: by sequence model
